MNXR151034: dolichyl N-acetyl-alpha-D-glucosaminyl phosphate 3-beta-D-2,3-diacetamido-2,3-dideoxy-beta-D-glucuronosyltransferase

Reaction: UDP + H(+) + 2,3-diacetamido-2,3-dideoxy-beta-D-uronateglucosyl-(1->3)-N-acetyl-alpha-D-glucosaminyl-(C55 omega-saturated dolichyl phosphate) = UDP-2,3-diacetamido-2,3-dideoxy-alpha-D-glucuronate + an archaeal dolichyl N-acetyl-alpha-D-glucosaminyl phosphate
Mass and charge balanced.
Compounds:
- UDP (MNXM1102128; chebi:58223), C9H11N2O12P2, charge -3, SMILES O=C1C=CN([C@@H]2O[C@H](COP(=O)([O-])OP(=O)([O-])[O-])[C@@H](O)[C@H]2O)C(=O)N1
- H(+) (MNXM1; mnx:PROTON), H, charge 1, SMILES [H+]
- 2,3-diacetamido-2,3-dideoxy-beta-D-uronateglucosyl-(1->3)-N-acetyl-alpha-D-glucosaminyl-(C55 omega-saturated dolichyl phosphate) (MNXM729051; metacycM:CPD-17860), C73H120N3O15P, charge -2, SMILES CC(=O)N[C@H]1[C@H](O[C@H]2[C@H](O)[C@@H](CO)O[C@H](OP(=O)([O-])OCCC(C)CC/C=C(/C)CC/C=C(/C)CC/C=C(/C)CC/C=C(/C)CC/C=C(/C)CC/C=C(/C)CC/C=C(/C)CC/C=C(\C)CC/C=C(\C)CCCC(C)C)[C@@H]2NC(C)=O)O[C@H](C(=O)[O-])[C@@H](O)[C@@H]1NC(C)=O
- UDP-2,3-diacetamido-2,3-dideoxy-alpha-D-glucuronate (MNXM5974; chebi:58745), C19H25N4O18P2, charge -3, SMILES CC(=O)N[C@H]1[C@@H](OP(=O)([O-])OP(=O)([O-])OC[C@H]2O[C@@H](N3C=CC(=O)NC3=O)[C@H](O)[C@@H]2O)O[C@H](C(=O)[O-])[C@@H](O)[C@@H]1NC(C)=O
- an archaeal dolichyl N-acetyl-alpha-D-glucosaminyl phosphate (MNXM729126; metacycM:Archeal-Dil-GlcNAc-P), C63H107NO9P, charge -1, SMILES CC(=O)N[C@H]1[C@@H](OP(=O)([O-])OCCC(C)CC/C=C(/C)CC/C=C(/C)CC/C=C(/C)CC/C=C(/C)CC/C=C(/C)CC/C=C(/C)CC/C=C(/C)CC/C=C(\C)CC/C=C(\C)CCCC(C)C)O[C@H](CO)[C@@H](O)[C@@H]1O
EC numbers: 2.4.1.335 (dolichyl N-acetyl-alpha-D-glucosaminyl phosphate 3-beta-D-2,3-diacetamido-2,3-dideoxy-beta-D-glucuronosyltransferase)

The same reaction in each source database:
- MetaCyc RXN-16570: N-acetyl-alpha-D-glucosaminyl-(C55 omega-saturated dolichyl phosphate) + UDP-2,3-diacetamido-2,3-dideoxy-alpha-D-glucuronate => 2,3-diacetamido-2,3-dideoxy-beta-D-uronateglucosyl-(1->3)-N-acetyl-alpha-D-glucosaminyl-(C55 omega-saturated dolichyl phosphate) + UDP + H+
- MetaCyc RXN-16903: an archaeal dolichyl N-acetyl-alpha-D-glucosaminyl phosphate + UDP-2,3-diacetamido-2,3-dideoxy-alpha-D-glucuronate = an archaeal dolichyl 3-O-(2,3-diacetamido-2,3-dideoxy-beta-D-glucuronsyl)-N-acetyl-alpha-D-glucosaminyl phosphate + UDP + H+
- ModelSEED rxn41972: UDP-2,3-diacetamido-2,3-dideoxy-alpha-D-glucuronate + N-acetyl-alpha-D-glucosaminyl-(C55 omega-saturated dolichyl phosphate) = UDP + 2,3-diacetamido-2,3-dideoxy-beta-D-uronateglucosyl-(1->3)-N-acetyl-alpha-D-glucosaminyl-(C55 omega-saturated dolichyl phosphate)
- ModelSEED rxn45993: UDP-2,3-diacetamido-2,3-dideoxy-alpha-D-glucuronate + CPD-18231 = UDP + CPD-18232
